Reaction: (S)-1-hydroxy-cis-N-methylcanadine + [Reduced NADPH---hemoprotein reductase] + O2 = [Oxidized NADPH---hemoprotein reductase] + (13S,14R)-1,13-Dihydroxy-cis-N-methylcanadine + H2O
Not balanced or not checked.
Compounds:
- (S)-1-hydroxy-cis-N-methylcanadine (MNXM1372181; chebi:194530), C21H24NO5, charge 1, SMILES COC1=CC=C2C[C@H]3C4=C(O)C5=C(C=C4CC[N@@+]3(C)CC2=C1OC)OCO5
- [Reduced NADPH---hemoprotein reductase] (MNXM728239; keggC:C03024)
- O2 (MNXM735438; chebi:15379), O2, charge 0, SMILES O=O
- [Oxidized NADPH---hemoprotein reductase] (MNXM729103; keggC:C03161)
- (13S,14R)-1,13-Dihydroxy-cis-N-methylcanadine (MNXM746515; keggC:C21587), C21H24NO6, charge 1, SMILES COC1=CC=C2C(=C1OC)C[N@+]1(C)CCC3=C(C(O)=C4OCOC4=C3)[C@@H]1[C@H]2O
- H2O (WATER; mnx:WATER), H2O, charge 0, SMILES [H]O[H]

The same reaction in each source database:
- KEGG: (S)-1-Hydroxy-cis-N-methylcanadine + [Reduced NADPH---hemoprotein reductase] + Oxygen <=> (13S,14R)-1,13-Dihydroxy-cis-N-methylcanadine + [Oxidized NADPH---hemoprotein reductase] + H2O

Names: (S)-1-hydroxy-N-methylcanadine,[reduced NADPH---hemoprotein reductase]:oxygen oxidoreductase (13-hydroxylating); (S)-1-hydroxy-N-methylcanadine 13-hydroxylase
EC numbers: 1.14.14.163 ((S)-1-hydroxy-N-methylcanadine 13-hydroxylase)
Source identifiers: KEGG R11688
MetaNetX MNXR163436
